Reaction: 4-hydroxylamino-2,6-dinitrotoluene (MNXM1803) + H(+) (MNXM1) + NADPH (MNXM738702) = 4-amino-2,6-dinitrotoluene (MNXM3497) + NADP(+) (MNXM5) + H2O (WATER)
Mass and charge balanced.
Compounds:
- 4-hydroxylamino-2,6-dinitrotoluene (MNXM1803; chebi:20408), C7H7N3O5, charge 0, SMILES CC1=C([N+](=O)[O-])C=C(NO)C=C1[N+](=O)[O-]
- H(+) (MNXM1; mnx:PROTON), H, charge 1, SMILES [H+]
- NADPH (MNXM738702; chebi:57783), C21H26N7O17P3, charge -4, SMILES NC(=O)C1=CN([C@@H]2O[C@H](COP(=O)([O-])OP(=O)([O-])OC[C@H]3O[C@@H](N4C=NC5=C4N=CN=C5N)[C@H](OP(=O)([O-])[O-])[C@@H]3O)[C@@H](O)[C@H]2O)C=CC1
- 4-amino-2,6-dinitrotoluene (MNXM3497; chebi:77424), C7H7N3O4, charge 0, SMILES CC1=C([N+](=O)[O-])C=C(N)C=C1[N+](=O)[O-]
- NADP(+) (MNXM5; chebi:58349), C21H25N7O17P3, charge -3, SMILES NC(=O)C1=CC=C[N+]([C@@H]2O[C@H](COP(=O)([O-])OP(=O)([O-])OC[C@H]3O[C@@H](N4C=NC5=C4N=CN=C5N)[C@H](OP(=O)([O-])[O-])[C@@H]3O)[C@@H](O)[C@H]2O)=C1
- H2O (WATER; mnx:WATER), H2O, charge 0, SMILES [H]O[H]

The same reaction in each source database:
- KEGG: 4-Hydroxylamino-2,6-dinitrotoluene + NADPH + H+ <=> 4-Amino-2,6-dinitrotoluene + NADP+ + H2O
- Rhea: 4-hydroxylamino-2,6-dinitrotoluene + NADPH + H(+) = 4-amino-2,6-dinitrotoluene + NADP(+) + H2O
- ModelSEED: NADPH + H+ + 4-Hydroxylamino-2,6-dinitrotoluene = H2O + NADP + 4-Amino-2,6-dinitrotoluene

Names: R08019
EC numbers: 1.7.1.-
Source identifiers: KEGG R08019, Rhea 80111, ModelSEED rxn07809
MetaNetX MNXR111602
